Curated chemical-gene interactions, Comparative Toxicogenomics Database
Organism: Oryctolagus cuniculus

Interactions in context:
- the compound inhibits the reaction [Isoproterenol results in increased expression of MB] (PMID 20554997)
- the compound inhibits the reaction [Isoproterenol results in increased expression of TNNI3] (PMID 20554997)

Compound: tetrandrine (MeSH C009438)
